Pathway figure: Protein–protein interaction (PPI) networks of differentially expressed proteins
Paper: TCF4 trinucleotide repeat expansion drives distinct proteomic signatures in Fuchs endothelial corneal dystrophy. Taichi Yuasa, et al. Sci Rep. 2026;16(NA). PMC13149823, F6
Candidate Homo sapiens genes, from OCR of the figure and alias matching: MYLK, FTL, MEST, UPP1, HTT, LIPA, FANCI, CA1, STOM, LUM, AN, SELENOP, NCAN, TH

Caption: Protein–protein interaction (PPI) networks of differentially expressed proteins. (A) Protein–protein interaction networks constructed using GeneMANIA for proteins differentially expressed following TCF4 CTG repeat deletion. Network of 90 upregulated proteins in iFECD TCF4ΔCTG cells compared to iFECD cells. Colored edges represent functional associations related to interferon signaling pathways, including cellular response to type I interferon (blue), type I interferon signaling pathway (orange), interferon-gamma-mediated signaling pathway (green), peptide antigen binding (purple), and response to type I interferon (pink). (B) Network of 111 downregulated proteins in iFECD TCF4ΔCTG cells compared to iFECD cells. Colored edges represent functional associations related to extracellular structure organization (blue), muscle contraction (orange), cell-substrate adhesion (green), actin cytoskeleton (purple), and extracellular matrix organization (pink)
